RHEA:27445: D-xylose reductase [NAD(P)H]

Enzyme classification: EC 1.1.1.307, D-xylose reductase [NAD(P)H]; EC 1.1.1.431, D-xylose reductase (NADPH)
Equation: xylitol + NADP(+) = D-xylose + NADPH + H(+)
Left side:
- xylitol: CHEBI:17151; formula C5H12O5, charge 0; SMILES OC[C@@H](O)[C@H](O)[C@@H](O)CO
- NADP(+) [NADP(3−)]: CHEBI:58349; formula C21H25N7O17P3, charge -3; SMILES NC(=O)c1ccc[n+]([C@@H]2O[C@H](COP(=O)([O-])OP(=O)([O-])OC[C@H]3O[C@@H](n4cnc5c(N)ncnc54)[C@H](OP(=O)([O-])[O-])[C@@H]3O)[C@@H](O)[C@H]2O)c1
Right side:
- D-xylose [D-xylopyranose]: CHEBI:53455; formula C5H10O5, charge 0; SMILES OC1OC[C@@H](O)[C@H](O)[C@H]1O
- NADPH [NADPH(4−)]: CHEBI:57783; formula C21H26N7O17P3, charge -4; SMILES NC(=O)C1=CN([C@@H]2O[C@H](COP(=O)([O-])OP(=O)([O-])OC[C@H]3O[C@@H](n4cnc5c(N)ncnc54)[C@H](OP(=O)([O-])[O-])[C@@H]3O)[C@@H](O)[C@H]2O)C=CC1
- H(+) [hydron]: CHEBI:15378; formula H, charge 1; SMILES [H+]
Reaction SMILES (left to right): OC[C@@H](O)[C@H](O)[C@@H](O)CO.NC(=O)C1=CC=C[N+]([C@@H]2O[C@H](COP(=O)([O-])OP(=O)([O-])OC[C@H]3O[C@@H](N4C=NC5=C4N=CN=C5N)[C@H](OP(=O)([O-])[O-])[C@@H]3O)[C@@H](O)[C@H]2O)=C1>>OC1OC[C@@H](O)[C@H](O)[C@H]1O.NC(=O)C1=CN([C@@H]2O[C@H](COP(=O)([O-])OP(=O)([O-])OC[C@H]3O[C@@H](N4C=NC5=C4N=CN=C5N)[C@H](OP(=O)([O-])[O-])[C@@H]3O)[C@@H](O)[C@H]2O)C=CC1.[H+]
Status: approved, chemically balanced.
Gene Ontology function: GO:0032866 D-xylose reductase (NADPH) activity
Cross-references: KEGG R01431; MetaCyc RXN-8773
Specific form of: an alditol + NADP(+) = an aldose + NADPH + H(+) (RHEA:12789)

Enzymes curated in Swiss-Prot (30 proteins, 29 organisms):
- Candida boidinii (Yeast): XYL1, NADPH-dependent D-xylose reductase (Q8X195; physiological direction right-to-left; experimental; PMID:12721450, PMID:19693930)
- Candida tenuis (Yeast) (Yamadazyma tenuis): XYL1, NAD(P)H-dependent D-xylose reductase (O74237; physiological direction right-to-left; experimental; PMID:15109252, PMID:15320875, PMID:16336198)
- Candida tropicalis (Yeast): xyrA, NAD(P)H-dependent D-xylose reductase I,II (O13283; physiological direction right-to-left; by similarity); xyrB, NADPH-dependent D-xylose reductase (P87039; physiological direction right-to-left; experimental)
- Homo sapiens (Human): AKR1B1, Aldo-keto reductase family 1 member B1 (P15121; experimental; PMID:1936586, PMID:4402695)
- Lodderomyces parapsilosis (Yeast) (Candida parapsilosis): XYL1, NADH-dependent D-xylose reductase (Q6Y0Z3; physiological direction right-to-left; experimental; PMID:14532079)
- Meyerozyma guilliermondii (strain ATCC 6260 / CBS 566 / DSM 6381 / JCM 1539 / NBRC 10279 / NRRL Y-324) (Yeast) (Candida guilliermondii): XYL1, NADPH-dependent D-xylose reductase (O94735; physiological direction right-to-left; experimental; PMID:9615481)
- Saccharomyces cerevisiae (strain ATCC 204508 / S288c) (Baker's yeast): GRE3, NADPH-dependent aldose reductase GRE3 (P38715; physiological direction right-to-left; experimental; PMID:11481678)
- Scheffersomyces shehatae (Yeast) (Candida shehatae): XYL1, NAD(P)H-dependent D-xylose reductase (Q9P430; physiological direction right-to-left; experimental; PMID:11234962)
- Scheffersomyces stipitis (strain ATCC 58785 / CBS 6054 / NBRC 10063 / NRRL Y-11545) (Yeast) (Pichia stipitis): XYL1, NAD(P)H-dependent D-xylose reductase (P31867; physiological direction right-to-left; experimental; PMID:3921014)
- Trichoderma reesei (Filamentous fungus) (Hypocrea jecorina): xyl1, NAD(P)H-dependent D-xylose reductase xyl1 (Q876L8; physiological direction right-to-left; experimental; PMID:17924946)
- Arthroderma otae (strain ATCC MYA-4605 / CBS 113480) (Microsporum canis): xyrA, Probable NAD(P)H-dependent D-xylose reductase xyrA (C5FFQ7; physiological direction right-to-left; by similarity)
- Aspergillus clavatus (strain ATCC 1007 / CBS 513.65 / DSM 816 / NCTC 3887 / NRRL 1 / QM 1276 / 107): xyrA, Probable NAD(P)H-dependent D-xylose reductase xyrA (A1CRI1; physiological direction right-to-left; by similarity)
- Aspergillus fischeri (strain ATCC 1020 / DSM 3700 / CBS 544.65 / FGSC A1164 / JCM 1740 / NRRL 181 / WB 181) (Neosartorya fischeri): xyrA, Probable NAD(P)H-dependent D-xylose reductase xyrA (A1D4E3; physiological direction right-to-left; by similarity)
- Aspergillus flavus (strain ATCC 200026 / FGSC A1120 / IAM 13836 / NRRL 3357 / JCM 12722 / SRRC 167): xyrA, Probable NAD(P)H-dependent D-xylose reductase xyrA (B8N195; physiological direction right-to-left; by similarity)
- Aspergillus fumigatus (strain ATCC MYA-4609 / CBS 101355 / FGSC A1100 / Af293) (Neosartorya fumigata): xyrA, Probable NAD(P)H-dependent D-xylose reductase xyrA (Q4WJT9; physiological direction right-to-left; by similarity)
- Aspergillus fumigatus (strain CBS 144.89 / FGSC A1163 / CEA10) (Neosartorya fumigata): xyrA, Probable NAD(P)H-dependent D-xylose reductase xyrA (B0XNR0; physiological direction right-to-left; by similarity)
- Aspergillus nidulans (strain FGSC A4 / ATCC 38163 / CBS 112.46 / NRRL 194 / M139) (Emericella nidulans): xyrA, Probable NAD(P)H-dependent D-xylose reductase xyrA (Q5BGA7; physiological direction right-to-left; by similarity)
- Aspergillus niger: xyrA, NAD(P)H-dependent D-xylose reductase xyrA (Q9P8R5; physiological direction right-to-left; by similarity)
- Aspergillus niger (strain ATCC MYA-4892 / CBS 513.88 / FGSC A1513): xyrA, Probable NAD(P)H-dependent D-xylose reductase xyrA (A2Q8B5; physiological direction right-to-left; by similarity)
- Aspergillus oryzae (strain ATCC 42149 / RIB 40) (Yellow koji mold): xyrA, Probable NAD(P)H-dependent D-xylose reductase xyrA (Q2UKD0; physiological direction right-to-left; by similarity)
- Aspergillus terreus (strain NIH 2624 / FGSC A1156): xyrA, Probable NAD(P)H-dependent D-xylose reductase xyrA (Q0CUL0; physiological direction right-to-left; by similarity)
- Bos taurus (Bovine): AKR1B1, Aldo-keto reductase family 1 member B1 (P16116; by similarity)
- Kluyveromyces lactis (strain ATCC 8585 / CBS 2359 / DSM 70799 / NBRC 1267 / NRRL Y-1140 / WM37) (Yeast) (Candida sphaerica): XYL1, NAD(P)H-dependent D-xylose reductase (P49378; physiological direction right-to-left; by similarity)
- Mus musculus (Mouse): Akr1b1, Aldo-keto reductase family 1 member B1 (P45376; by similarity)
- Oryctolagus cuniculus (Rabbit): AKR1B1, Aldo-keto reductase family 1 member B1 (P15122; by similarity)
- Pachysolen tannophilus (Yeast): NAD(P)H-dependent D-xylose reductase (P78736; physiological direction right-to-left; by similarity)
- Pyricularia oryzae (strain 70-15 / ATCC MYA-4617 / FGSC 8958) (Rice blast fungus) (Magnaporthe oryzae): XYR1, NAD(P)H-dependent D-xylose reductase XYR1 (G4N708)
- Rattus norvegicus (Rat): Akr1b1, Aldo-keto reductase family 1 member B1 (P07943; by similarity)
- Sus scrofa (Pig): AKR1B1, Aldo-keto reductase family 1 member B1 (P80276; by similarity)

Literature: PMID:19342796, PMID:4402695, PMID:9307017
